# PNP
Organism: Homo sapiens
Identifier: P00491
Protein name: Purine nucleoside phosphorylase

Regulation collected from pathway and interaction resources:
1. ASCL1 (Achaete-scute homolog 1) induces transcription of PNP [ExTRI, NTNU.Curated; PMID 15390277]
2. FOXP3 (Forkhead box protein P3) regulates transcription of PNP [HTRIdb; PMID 20554955]
3. MYC (Myc proto-oncogene protein) regulates transcription of PNP [HTRIdb; PMID 18414489]
4. STAT3 (Signal transducer and activator of transcription 3) induces transcription of PNP [ExTRI, NTNU.Curated, TFactS; PMID 16293640]
5. hsa-miR-1-3p targets the mRNA of PNP [miRTarBase, miRecords, ncRDeathDB; PMID 21701775, 22068816, 15685193]
6. hsa-miR-133a-3p targets the mRNA of PNP [miRTarBase, ncRDeathDB; PMID 21701775, 22068816, 22378464]
7. hsa-miR-133a-5p targets the mRNA of PNP [ncRDeathDB; PMID 21701775, 22378464]
8. hsa-miR-1-5p targets the mRNA of PNP [ncRDeathDB; PMID 21701775]
9. Binding partners, no direction known: APLP1 [HPRD, SPIKE; PMID 16169070]; CCDC90B [HPRD, SPIKE; PMID 16169070]; LRIF1 [HPRD, SPIKE; PMID 16169070]; PNP [DIP, HINT, HuRI, IntAct; PMID 20212140, 19388075, 23438750, 25502805, 26927977, 28584087, 37134237, 31515488, 32296183]; TP53 [HPRD, SPIKE; PMID 16169070, 16713569]; ZHX1 [HPRD, SPIKE; PMID 16169070, 16713569]

Intercellular roles and location: extracellular, intracellular, receptor